Pectin degradation in Pseudomonas marginalis (Pseudomonas panacis)

Class: Glycan metabolism

Sub-pathway: 2-dehydro-3-deoxy-D-gluconate from pectin
Step 2 of 5: Pectate lyase, gene pel, UniProt Q51915, EC 4.2.2.2
  Eliminative cleavage of (1->4)-alpha-D-galacturonan to give oligosaccharides with 4-deoxy-alpha-D-galact-4-enuronosyl groups at their non-reducing ends.
  Cofactors: Ca(2+)
  Location: Secreted
  Function: Plays a role in bacterial invasion of plants.
